EC 1.14.19.1: stearoyl-CoA 9-desaturase (BRENDA) (part 9 of 17)
Reaction: stearoyl-CoA + 2 ferrocytochrome b5 + O2 + 2 H+ = oleoyl-CoA + 2 ferricytochrome b5 + 2 H2O

IC50 (continued):
- 0.000051 mM for 3-([2-[4-(2-chloro-5-fluorophenoxy)piperidin-1-yl]-2-oxoethyl]amino)-N-methylpyrazine-2-carboxamide; Homo sapiens [Zhao 2007]
- 0.000051 mM for 3-([2-[4-(2-chlorophenoxy)piperidin-1-yl]-2-oxoethyl]amino)-N-methylpyrazine-2-carboxamide; Homo sapiens [Zhao 2007]
- 0.000051 mM for N-[2-[6-[[3,5-bis(trifluoromethyl)benzyl]amino]-2-(4-methoxyphenyl)-3-oxopyrido[2,3-b]pyrazin-4(3H)-yl]ethyl]acetamide; Homo sapiens [Koltun 2009a]
- 0.000052 mM for N-(2-hydroxy-2-phenylethyl)-6-[4-[(2-methoxyphenyl)carbonyl]piperidin-1-yl]pyridazine-3-carboxamide; Mus musculus [Uto 2010]
- 0.000053 mM for ([5-[4-(2-bromo-5-fluorophenoxy)piperidin-1-yl][1,3]thiazolo[5,4-d]pyrimidin-2-yl]oxy)acetic acid (pH and temperature not specified in the publication); Homo sapiens [Ramtohul 2011]
- 0.000054 mM for 5-methyl-2-[4-[2-(trifluoromethyl)phenoxy]piperidin-1-yl][1,3]thiazolo[4,5-d]pyrimidine (pH and temperature not specified in the publication); Rattus norvegicus [Ramtohul 2011]
- 0.000055 mM for 1-[5-(1,3-oxazol-2-yl)-1,3-thiazol-2-yl]-4-[2-(trifluoromethyl)phenoxy]piperidine (HepG2 whole cell assay, pH not specified in the publication, temperature not specified in the publication); Homo sapiens [Ramtohul 2010]
- 0.000055 mM for 2-(1-((2,2-difluorocyclopropyl)methyl)-5-oxo-1H-1,2,4-triazol-4(5H)-yl)-4-methyl-N-(pyridin-3-ylmethyl)thiazole-5-carboxamide (pH and temperature not specified in the publication); Mus musculus [Sun 2015]
- 0.000056 mM for 2-[4-[2-(trifluoromethyl)phenoxy]piperidin-1-yl][1,3]thiazolo[4,5-d]pyrimidin-7-amine (pH and temperature not specified in the publication); Rattus norvegicus [Ramtohul 2011]
- 0.000056 mM for N-[2-[3-(4-ethylphenyl)-2-oxo-7-[[3-(trifluoromethyl)benzyl]amino]quinoxalin-1(2H)-yl]ethyl]acetamide; Rattus norvegicus [Koltun 2009a]
- 0.000058 mM for 2-[6-(2-fluorophenyl)pyridin-3-yl]-6-(methylsulfonyl)-1H-benzimidazole (pH not specified in the publication, temperature not specified in the publication); Rattus norvegicus [Powell 2010]
- 0.000058 mM for 3-([2-[4-(2-bromophenoxy)piperidin-1-yl]-2-oxoethyl]amino)-N-methylpyrazine-2-carboxamide; Homo sapiens [Zhao 2007]
- 0.000058 mM for 4-(2-chloro-4-fluorophenoxy)-N-[3-(methylcarbamoyl)phenyl]piperidine-1-carboxamide; Homo sapiens [Xin 2008]
- 0.000059 mM for 3-(2-hydroxyethoxy)-4-methoxy-N-[5-[3-(trifluoromethoxy)benzyl]-1,3-thiazol-2-yl]benzamide (in 100 mM sodium phosphate, pH 7.4, at 37°C); Homo sapiens [Uto 2009a]
- 0.000059 mM for 5-methyl-2-[4-[2-(trifluoromethyl)phenoxy]piperidin-1-yl][1,3]thiazolo[4,5-d]pyrimidin-7(6H)-one (pH and temperature not specified in the publication); Homo sapiens [Ramtohul 2011]
- 0.000059 mM for N-(3-carbamoylphenyl)-4-(2-chlorophenoxy)piperidine-1-carboxamide; Homo sapiens [Xin 2008]
- 0.00006 mM for 2-(biphenyl-4-yl)-7-(methylsulfonyl)imidazo[1,2-a]pyridine (pH not specified in the publication, temperature not specified in the publication); Homo sapiens [Powell 2010]
- 0.000065 mM for 1-[5-(1,3,4-oxadiazol-2-yl)-1,3-thiazol-2-yl]-4-[2-(trifluoromethyl)phenoxy]piperidine (HepG2 whole cell assay, pH not specified in the publication, temperature not specified in the publication); Homo sapiens [Ramtohul 2010]
- 0.000065 mM for 2-(1-(4-fluorobenzyl)-5-oxo-1H-1,2,4-triazol-4(5H)-yl)-4-methylthiazole-5-carboxamide (pH and temperature not specified in the publication); Mus musculus [Sun 2015]
- 0.000065 mM for 2-(2'-fluorobiphenyl-4-yl)-6-(methylsulfonyl)-1H-benzimidazole (pH not specified in the publication, temperature not specified in the publication); Rattus norvegicus [Powell 2010]
- 0.000066 mM for 2-(1-(1-(4-fluorophenyl)ethyl)-5-oxo-1H-1,2,4-triazol-4(5H)-yl)-4-methyl-N-(pyridin-2-ylmethyl)thiazole-5-carboxamide (pH and temperature not specified in the publication); Homo sapiens [Sun 2015]
- 0.000066 mM for N-[(2S)-2-hydroxy-2-phenylethyl]-6-(4-[[2-(trifluoromethyl)phenyl]carbonyl]piperazin-1-yl)pyridazine-3-carboxamide; Mus musculus [Uto 2010]
- 0.000067 mM for 2-(1-(4-fluorobenzyl)-5-oxo-1H-1,2,4-triazol-4(5H)-yl)-4-methyl-N-(pyridin-2-ylmethyl)thiazole-5-carboxamide (pH and temperature not specified in the publication); Homo sapiens [Sun 2015]
- 0.000067 mM for 3-[3-(2-bromo-4-fluorophenoxy)azetidin-1-yl]-6-(5-methyl-1,3,4-oxadiazol-2-yl)pyridazine (rat liver microsomal enzyme assay, pH not specified in the publication, temperature not specified in the publication); Rattus norvegicus [Isabel 2011]
- 0.000068 mM for 2,3-dihydroxy-N-[2-[3-methyl-2-oxo-7-[[3-(trifluoromethyl)benzyl]amino]quinoxalin-1(2H)-yl]ethyl]propanamide; Homo sapiens [Koltun 2009c]
- 0.00007 mM for 3-[4-(2-chlorophenoxy)piperidin-1-yl]-6-(3-methyl-1,2,4-oxadiazol-5-yl)pyridazine (pH 7.5); Homo sapiens [Liu 2007]
- 0.000074 mM for 2-(2'-fluorobiphenyl-4-yl)-1H-benzimidazole-6-sulfonamide (pH not specified in the publication, temperature not specified in the publication); Homo sapiens [Powell 2010]
- 0.000074 mM for 6-[4-[(4-fluorophenyl)carbonyl]piperidin-1-yl]-N-(2-hydroxy-2-phenylethyl)pyridazine-3-carboxamide; Mus musculus [Uto 2010]
- 0.000076 mM for 2-[4-[2-(trifluoromethyl)benzyl]piperazin-1-yl]-1,3-thiazole-5-carboxamide (rat liver microsomal enzyme assay, pH not specified in the publication, temperature not specified in the publication); Rattus norvegicus [Ramtohul 2010]
- 0.000076 mM for 3,4-dimethoxy-N-[5-[3-(trifluoromethyl)benzyl]-1,3-thiazol-2-yl]benzamide (in 100 mM sodium phosphate, pH 7.4, at 37°C); Mus musculus [Uto 2009a]
- 0.000076 mM for 3-(2-hydroxyethoxy)-4-methoxy-N-[5-[3-(trifluoromethyl)benzyl]thiophen-2-yl]benzamide (in 100 mM sodium phosphate, pH 7.4, at 37°C); Mus musculus [Uto 2009b]
- 0.000076 mM for 3-[4-(2-chlorophenoxy)piperidin-1-yl]-6-(1H-pyrrol-1-yl)pyridazine (pH 7.5); Homo sapiens [Liu 2007]
- 0.000076 mM for 3-[4-(2-chlorophenoxy)piperidin-1-yl]-6-(5-methyl-1,2,4-oxadiazol-3-yl)pyridazine (pH 7.5); Homo sapiens [Liu 2007]
- 0.000078 mM for N-(1,3-thiazol-2-ylmethyl)-2-[4-[2-(trifluoromethyl)benzoyl]phenyl]-1H-benzimidazole-5-carboxamide (pH and temperature not specified in the publication); Rattus norvegicus [Matter 2013]
- 0.000079 mM for 6-fluoro-1-[1-[6-(4-methylphenyl)pyridazin-3-yl]piperidin-4-yl]-2,3-dihydro-1H-indole (pH and temperature not specified in the publication); Rattus norvegicus [Yang 2014]
- 0.00008 mM for N-(2-[6-[(3,4-dichlorobenzyl)amino]-2-methyl-3-oxo-2,3-dihydro-4H-1,4-benzoxazin-4-yl]ethyl)-2-hydroxyacetamide; Rattus norvegicus [Koltun 2009c]
- 0.000081 mM for 4-(2-methoxyphenoxy)-N-[3-(methylcarbamoyl)phenyl]piperidine-1-carboxamide; Mus musculus [Xin 2008]
- 0.000081 mM for N-(2-[6-[(3,4-dichlorobenzyl)amino]-2-(4-methoxyphenyl)-3-oxopyrido[2,3-b]pyrazin-4(3H)-yl]ethyl)acetamide; Homo sapiens [Koltun 2009a]
- 0.000081 mM for N-[(2S)-2-hydroxy-2-phenylethyl]-6-(4-[[2-(trifluoromethyl)phenyl]carbonyl]piperazin-1-yl)pyridazine-3-carboxamide; Homo sapiens [Uto 2010]
- 0.000082 mM for [2-[4-(benzyloxy)phenyl]-1H-benzimidazol-5-yl][2-(trifluoromethyl)phenyl]methanol (pH and temperature not specified in the publication); Rattus norvegicus [Matter 2013]
- 0.000083 mM for 2-[4-[2-(trifluoromethyl)phenoxy]piperidin-1-yl][1,3]thiazolo[4,5-b]pyridine (pH and temperature not specified in the publication); Rattus norvegicus [Ramtohul 2011]
- 0.000083 mM for 5-[4-[2-(trifluoromethyl)phenoxy]piperidin-1-yl]-1,3,4-oxadiazole-2-carboxamide (rat liver microsomal enzyme assay, pH not specified in the publication, temperature not specified in the publication); Rattus norvegicus [Ramtohul 2010]
- 0.000084 mM for 2-[(3S)-3-[2-(trifluoromethyl)phenoxy]pyrrolidin-1-yl]-1,3-thiazole-5-carboxamide (HepG2 whole cell assay, pH not specified in the publication, temperature not specified in the publication); Homo sapiens [Ramtohul 2010]
- 0.000085 mM for 2-[4-[2-(trifluoromethyl)phenoxy]piperidin-1-yl][1,3]thiazolo[5,4-c]pyridin-4(5H)-one (pH and temperature not specified in the publication); Rattus norvegicus [Ramtohul 2011]
- 0.000085 mM for 3-(3-methyl-1,2,4-oxadiazol-5-yl)-6-[4-[2-(phenoxymethyl)phenoxy]piperidin-1-yl]pyridazine (pH 7.5); Mus musculus [Liu 2007]
- 0.000088 mM for 3-[4-(2-chlorophenoxy)piperidin-1-yl]-6-furan-3-ylpyridazine (pH 7.5); Homo sapiens [Liu 2007]
- 0.00009 mM for 3-[(2-oxo-2-[4-[2-(trifluoromethyl)phenoxy]piperidin-1-yl]ethyl)amino]pyridine-2-carboxamide; Homo sapiens [Zhao 2007]
- 0.00009 mM for 6-fluoro-1-(1-[6-[4-(trifluoromethyl)phenyl]pyridazin-3-yl]piperidin-4-yl)-2,3-dihydro-1H-indole (pH and temperature not specified in the publication); Rattus norvegicus [Yang 2014]
- 0.00009 mM for [5-[2-([(2S)-3-[2-bromo-5-(trifluoromethoxy)phenoxy]-2-methylpropyl]oxy)-1,3-thiazol-5-yl]-2H-tetrazol-2-yl]acetic acid; Homo sapiens [Liu 2009]
- 0.000091 mM for 3-[4-(2-chlorophenoxy)piperidin-1-yl]-6-(2-methyl-1H-imidazol-1-yl)pyridazine (pH 7.5); Homo sapiens [Liu 2007]
- 0.000092 mM for 3-[4-(2-chlorophenoxy)piperidin-1-yl]-6-furan-3-ylpyridazine (pH 7.5); Mus musculus [Liu 2007]
- 0.000093 mM for N-[2-[3-(4-methoxyphenyl)-2-oxo-7-[[3-(trifluoromethyl)benzyl]amino]quinoxalin-1(2H)-yl]ethyl]acetamide; Rattus norvegicus [Koltun 2009a, Koltun 2009c]
- 0.000094 mM for 3-([2-[4-(2-chlorophenoxy)piperidin-1-yl]-2-oxoethyl]amino)pyrazine-2-carboxamide; Homo sapiens [Zhao 2007]
- 0.000095 mM for 2-(3'-chloro-2'-fluorobiphenyl-4-yl)-6-(methylsulfonyl)-1H-benzimidazole (pH not specified in the publication, temperature not specified in the publication); Rattus norvegicus [Powell 2010]
- 0.000095 mM for N-(2-hydroxy-2-pyridin-2-ylethyl)-6-[4-[(2-methylphenyl)carbonyl]piperidin-1-yl]pyridazine-3-carboxamide; Mus musculus [Uto 2010]
- 0.000096 mM for 2-(2'-fluorobiphenyl-4-yl)-6-(methylsulfinyl)-1H-benzimidazole (pH not specified in the publication, temperature not specified in the publication); Homo sapiens [Powell 2010]
- 0.000096 mM for N-[2-[2-(4-methoxyphenyl)-6-[(3-methylbenzyl)amino]-3-oxopyrido[2,3-b]pyrazin-4(3H)-yl]ethyl]acetamide; Homo sapiens [Koltun 2009a]
- 0.000097 mM for 2-[4-[2-(trifluoromethyl)phenoxy]piperidin-1-yl]-1,4,5,9-tetrahydro-6H-purin-6-one (pH and temperature not specified in the publication); Rattus norvegicus [Ramtohul 2011]
- 0.000097 mM for 6-(methylsulfonyl)-2-[4-(thiophen-2-yl)phenyl]-1H-benzimidazole (pH not specified in the publication, temperature not specified in the publication); Rattus norvegicus [Powell 2010]
- 0.000097 mM for N-methyl-3-[(2-oxo-2-[4-[2-(trifluoromethyl)phenoxy]piperidin-1-yl]ethyl)amino]pyridine-2-carboxamide; Homo sapiens [Zhao 2007]
- 0.000098 mM for 2-(1-(cyclopropylmethyl)-5-oxo-1H-1,2,4-triazol-4(5H)-yl)-4-methyl-N-(pyridin-3-ylmethyl)thiazole-5-carboxamide (pH and temperature not specified in the publication); Mus musculus [Sun 2015]
- 0.000098 mM for 4-(2-fluorophenoxy)-N-[3-(methylcarbamoyl)phenyl]piperidine-1-carboxamide; Mus musculus [Xin 2008]
- 0.000099 mM for 3-([2-[4-(2-chlorophenoxy)piperidin-1-yl]-2-oxoethyl]amino)-N-(pyridin-3-ylmethyl)pyrazine-2-carboxamide; Homo sapiens [Zhao 2007]
- 0.000099 mM for N-(2-phenylethyl)-6-(4-[[2-(trifluoromethyl)phenyl]carbonyl]piperazin-1-yl)pyridine-3-carboxamide; Homo sapiens [Uto 2010]
- 0.000099 mM for N-(thiophen-2-ylmethyl)-2-[4-[2-(trifluoromethyl)benzoyl]phenyl]-1H-benzimidazole-5-carboxamide (pH and temperature not specified in the publication); Rattus norvegicus [Matter 2013]
- 0.0001 mM for (1-[6-[3-(3-hydroxybenzyl)-1,2,4-oxadiazol-5-yl]pyridazin-3-yl]piperidin-4-yl)[2-(trifluoromethyl)phenyl]methanone (IC50 below 0.0001 mM); Homo sapiens [Liu 2009]
- 0.0001 mM for 2-(4-[[2-(trifluoromethyl)phenyl]carbonyl]piperazin-1-yl)-1,3-thiazole-5-carboxamide; Rattus norvegicus [Li 2009a]
- 0.0001 mM for 3-([2-[4-(2-chlorophenoxy)piperidin-1-yl]-2-oxoethyl]amino)-N-(2-hydroxyethyl)pyrazine-2-carboxamide; Homo sapiens [Zhao 2007]
- 0.0001 mM for N-(2-[6-[(3-chlorobenzyl)amino]-2-(4-methoxyphenyl)-3-oxopyrido[2,3-b]pyrazin-4(3H)-yl]ethyl)acetamide; Homo sapiens [Koltun 2009a]
- 0.0001 mM for N-methyl-3-[[2-oxo-2-(4-[[2-(trifluoromethyl)phenyl]amino]piperidin-1-yl)ethyl]amino]pyrazine-2-carboxamide; Homo sapiens [Zhao 2007]
- 0.000103 mM for 3-(1-(4-fluorobenzyl)-5-oxo-1H-1,2,4-triazol-4(5H)-yl)-N-(pyridin-3-ylmethyl)-1H-pyrazole-5-carboxamide (pH and temperature not specified in the publication); Homo sapiens [Sun 2015]
- 0.000104 mM for 6-(methylsulfonyl)-2-[4-(thiophen-3-yl)phenyl]-1H-benzimidazole (pH not specified in the publication, temperature not specified in the publication); Rattus norvegicus [Powell 2010]
- 0.000105 mM for N-((1H-pyrazol-3-yl)methyl)-2-(1-(4-fluorobenzyl)-5-oxo-1H-1,2,4-triazol-4(5H)-yl)-4-methylthiazole-5-carboxamide (pH and temperature not specified in the publication); Homo sapiens [Sun 2015]
- 0.000106 mM for 2-[4-[2-(trifluoromethyl)benzoyl]piperazin-1-yl]-1,3-thiazole-5-carboxamide (pH and temperature not specified in the publication); Rattus norvegicus [Ramtohul 2011]
- 0.000106 mM for 2-[4-[2-(trifluoromethyl)benzoyl]piperazin-1-yl]-1,3-thiazole-5-carboxamide (rat liver microsomal enzyme assay, pH not specified in the publication, temperature not specified in the publication); Rattus norvegicus [Ramtohul 2010]
- 0.00011 mM for 3-([2-[4-(2-chlorophenoxy)piperidin-1-yl]-2-oxoethyl]amino)-N-(pyridin-2-ylmethyl)pyrazine-2-carboxamide; Homo sapiens [Zhao 2007]
- 0.00011 mM for 3-([2-[4-(2-chlorophenoxy)piperidin-1-yl]-2-oxoethyl]amino)-N-(pyridin-4-ylmethyl)pyrazine-2-carboxamide; Homo sapiens [Zhao 2007]
- 0.00011 mM for 4-(2-chlorophenoxy)-N-[3-(3-methyl-1,2,4-oxadiazol-5-yl)phenyl]piperidine-1-carboxamide; Homo sapiens [Xin 2008]
- 0.00011 mM for N-(2-[6-[(4-chlorobenzyl)amino]-2-(4-methoxyphenyl)-3-oxopyrido[2,3-b]pyrazin-4(3H)-yl]ethyl)acetamide; Homo sapiens [Koltun 2009a]
- 0.00011 mM for N-(2-[7-[(3,4-dichlorobenzyl)amino]-3-(4-methoxyphenyl)-2-oxoquinoxalin-1(2H)-yl]ethyl)acetamide; Rattus norvegicus [Koltun 2009a, Koltun 2009c]
- 0.00011 mM for N-[3-[4-chloro-3-(trifluoromethyl)benzyl]-4-oxo-3,4-dihydroquinazolin-6-yl]-2-hydroxyacetamide; Homo sapiens [Koltun 2009c]
- 0.00011 mM for N-ethyl-3-[(2-oxo-2-[4-[2-(trifluoromethyl)phenoxy]piperidin-1-yl]ethyl)amino]pyridine-2-carboxamide; Homo sapiens [Zhao 2007]
- 0.000113 mM for 2-(2'-fluorobiphenyl-4-yl)-6-(methylsulfonyl)-1H-imidazo[4,5-b]pyridine (pH not specified in the publication, temperature not specified in the publication); Homo sapiens [Powell 2010]
- 0.000115 mM for 2-[4-(2-chlorophenoxy)phenyl]-N-(1,3-thiazol-2-ylmethyl)-1H-benzimidazole-5-carboxamide (pH and temperature not specified in the publication); Rattus norvegicus [Matter 2013]
- 0.000116 mM for N-[5-(3,5-difluorobenzyl)-1,3-thiazol-2-yl]-3-(2-hydroxyethoxy)-4-methoxybenzamide (in 100 mM sodium phosphate, pH 7.4, at 37°C); Homo sapiens [Uto 2009a]
- 0.000118 mM for 6-[4-[(4-fluorophenyl)carbonyl]piperidin-1-yl]-N-(2-hydroxy-2-phenylethyl)pyridazine-3-carboxamide; Homo sapiens [Uto 2010]
- 0.000119 mM for CVT-11,563; Homo sapiens [Koltun 2009c]
- 0.00012 mM for 3-[2-(4-methoxyphenyl)-3-oxo-6-[[3-(trifluoromethyl)benzyl]amino]pyrido[2,3-b]pyrazin-4(3H)-yl]-N-methylpropanamide; Homo sapiens [Koltun 2009a]
- 0.00012 mM for N-(2-hydroxyethyl)-3-[(2-oxo-2-[4-[2-(trifluoromethyl)phenoxy]piperidin-1-yl]ethyl)amino]pyridine-2-carboxamide; Homo sapiens [Zhao 2007]
- 0.00012 mM for N-[2-[3-oxo-2-pyridin-3-yl-6-[[3-(trifluoromethyl)benzyl]amino]pyrido[2,3-b]pyrazin-4(3H)-yl]ethyl]acetamide; Homo sapiens [Koltun 2009a]
- 0.00012 mM for N-[3-(methylcarbamoyl)phenyl]-4-(2-methylphenoxy)piperidine-1-carboxamide; Homo sapiens [Xin 2008]
- 0.000121 mM for 6-fluoro-1-[1-[6-(5-methylthiophen-2-yl)pyridazin-3-yl]piperidin-4-yl]-2,3-dihydro-1H-indole (pH and temperature not specified in the publication); Rattus norvegicus [Yang 2014]
- 0.000125 mM for 2-(1-(3,5-difluorobenzyl)-5-oxo-1H-1,2,4-triazol-4(5H)-yl)-4-methyl-N-(pyridin-3-ylmethyl)thiazole-5-carboxamide (pH and temperature not specified in the publication); Homo sapiens [Sun 2015]
- 0.000125 mM for 5-fluoro-3-[1-[6-(1-methyl-1H-pyrazol-4-yl)pyridazin-3-yl]piperidin-4-yl]-1,2-benzoxazole (pH and temperature not specified in the publication); Rattus norvegicus [Yang 2014]
- 0.000127 mM for 5-[4-[2-(trifluoromethyl)phenoxy]piperidin-1-yl]-1H-1,2,4-triazole-3-carboxamide (rat liver microsomal enzyme assay, pH not specified in the publication, temperature not specified in the publication); Rattus norvegicus [Ramtohul 2010]
- 0.000127 mM for 6-[(3,4-dichlorobenzyl)amino]-4-(4-oxopentyl)-2-pyridin-3-ylpyrido[2,3-b]pyrazin-3(4H)-one; Rattus norvegicus [Koltun 2009a]
- 0.00013 mM for N-(2-[7-[(3,4-dimethylbenzyl)amino]-3-(4-methoxyphenyl)-2-oxoquinoxalin-1(2H)-yl]ethyl)acetamide; Homo sapiens [Koltun 2009a]
- 0.000134 mM for 3-[6-(4'-methylbiphenyl-4-yl)-7-oxo-2-[[3-(trifluoromethyl)phenyl]amino]pteridin-8(7H)-yl]propanamide; Homo sapiens [Koltun 2009a]
- 0.000136 mM for N-[(5-chlorothiophen-2-yl)methyl]-2-[4-[2-(trifluoromethyl)benzoyl]phenyl]-1H-benzimidazole-5-carboxamide (pH and temperature not specified in the publication); Rattus norvegicus [Matter 2013]
- 0.00014 mM for (5R)-5-(hydroxymethyl)-3-(6-[4-[2-(trifluoromethyl)phenoxy]piperidin-1-yl]pyridin-3-yl)-1,3-oxazolidin-2-one; Rattus norvegicus [Liu 2009]
- 0.00014 mM for 2-(1-(cyclopropylmethyl)-5-oxo-1H-1,2,4-triazol-4(5H)-yl)-4-methyl-N-(pyridin-3-ylmethyl)thiazole-5-carboxamide (pH and temperature not specified in the publication); Homo sapiens [Sun 2015]
- 0.00014 mM for 3-[4-(2-benzylphenoxy)piperidin-1-yl]-6-(3-methyl-1,2,4-oxadiazol-5-yl)pyridazine (pH 7.5); Homo sapiens [Liu 2007]
- 0.00014 mM for N-benzyl-3-([2-[4-(2-chlorophenoxy)piperidin-1-yl]-2-oxoethyl]amino)pyrazine-2-carboxamide; Homo sapiens [Zhao 2007]
- 0.000142 mM for N-[(5-chlorothiophen-2-yl)methyl]-2-[4-[2-(trifluoromethyl)phenoxy]phenyl]-1H-benzimidazole-5-carboxamide (pH and temperature not specified in the publication); Rattus norvegicus [Matter 2013]
- 0.000145 mM for 3,4-dimethoxy-N-[5-[3-(trifluoromethyl)benzyl]-1,3-thiazol-2-yl]benzamide (in 100 mM sodium phosphate, pH 7.4, at 37°C); Homo sapiens [Uto 2009a]
- 0.000145 mM for 3-(2-hydroxyethoxy)-4-methoxy-N-[5-[3-(trifluoromethyl)benzyl]thiophen-2-yl]benzamide (in 100 mM sodium phosphate, pH 7.4, at 37°C); Homo sapiens [Uto 2009b]
- 0.000145 mM for 3-[6-(4-methoxyphenyl)-7-oxo-2-[[3-(trifluoromethyl)phenyl]amino]pteridin-8(7H)-yl]propanamide; Homo sapiens, Rattus norvegicus [Koltun 2009a]
- 0.000147 mM for 3-(1-(4-fluorobenzyl)-5-oxo-1H-1,2,4-triazol-4(5H)-yl)-N-((1-methyl-1H-pyrazol-4-yl)methyl)-1H-pyrazole-5-carboxamide (pH and temperature not specified in the publication); Mus musculus [Sun 2015]
- 0.000148 mM for 2-(3'-chlorobiphenyl-4-yl)-6-(methylsulfonyl)-1H-benzimidazole (pH not specified in the publication, temperature not specified in the publication); Rattus norvegicus [Powell 2010]
- 0.00015 mM for 1-(2-[4-[2-(trifluoromethyl)phenoxy]piperidin-1-yl]-1,3-thiazol-5-yl)urea (rat liver microsomal enzyme assay, pH not specified in the publication, temperature not specified in the publication); Rattus norvegicus [Ramtohul 2010]
- 0.00015 mM for 4-(2-chlorophenoxy)-N-[3-(ethylcarbamoyl)phenyl]piperidine-1-carboxamide; Homo sapiens [Xin 2008]
- 0.00015 mM for N-(2-phenylethyl)-4-(4-[[2-(trifluoromethyl)phenyl]carbonyl]piperazin-1-yl)benzamide; Mus musculus [Uto 2010]
- 0.000153 mM for 2-[4-[2-(trifluoromethyl)benzyl]piperazin-1-yl]-1,3-thiazole-5-carboxamide (HepG2 whole cell assay, pH not specified in the publication, temperature not specified in the publication); Homo sapiens [Ramtohul 2010]
- 0.000153 mM for N-(2-hydroxy-2-phenylethyl)-6-[4-(phenylcarbonyl)piperidin-1-yl]pyridazine-3-carboxamide; Mus musculus [Uto 2010]
- 0.000156 mM for 2-(2'-fluorobiphenyl-4-yl)-6-(methylsulfonyl)-1H-imidazo[4,5-b]pyridine (pH not specified in the publication, temperature not specified in the publication); Rattus norvegicus [Powell 2010]
- 0.000157 mM for 7-[(3-chlorobenzyl)amino]-1-(4-oxopentyl)-3-(3-pyridin-4-ylphenyl)pyrido[3,4-b]pyrazin-2(1H)-one; Rattus norvegicus [Koltun 2009a]
- 0.000162 mM for 2-hydroxy-N-[2-[3-methyl-2-oxo-7-[[3-(trifluoromethyl)benzyl]amino]quinoxalin-1(2H)-yl]ethyl]acetamide; Rattus norvegicus [Koltun 2009c]
- 0.000162 mM for 8-[4-[2-(trifluoromethyl)phenoxy]piperidin-1-yl]-9H-purin-6-amine (pH and temperature not specified in the publication); Homo sapiens [Ramtohul 2011]
- 0.000163 mM for 3-[3-(2-chloro-5-fluorophenoxy)azetidin-1-yl]-6-(5-methyl-1,3,4-oxadiazol-2-yl)pyridazine (rat liver microsomal enzyme assay, pH not specified in the publication, temperature not specified in the publication); Rattus norvegicus [Isabel 2011]
- 0.000164 mM for 1-(2-[4-[2-(trifluoromethyl)phenoxy]piperidin-1-yl]-1,3-thiazol-5-yl)pyrrolidin-2-one (rat liver microsomal enzyme assay, pH not specified in the publication, temperature not specified in the publication); Rattus norvegicus [Ramtohul 2010]
- 0.000165 mM for 3-(1-(4-fluorobenzyl)-5-oxo-1H-1,2,4-triazol-4(5H)-yl)-N-(oxazol-4-ylmethyl)-1H-pyrazole-5-carboxamide (pH and temperature not specified in the publication); Mus musculus [Sun 2015]
- 0.000165 mM for 5-fluoro-1-[1-[6-(1-methyl-1H-pyrazol-4-yl)pyridazin-3-yl]piperidin-4-yl]-2,3-dihydro-1H-indole (pH and temperature not specified in the publication); Rattus norvegicus [Yang 2014]
- 0.000168 mM for ([5-[4-(2-bromo-5-fluorophenoxy)piperidin-1-yl][1,3]thiazolo[5,4-d]pyrimidin-2-yl]amino)acetic acid (pH and temperature not specified in the publication); Homo sapiens [Ramtohul 2011]
- 0.000168 mM for N-[2-[2-oxo-3-pyridin-3-yl-7-[[3-(trifluoromethyl)benzyl]amino]quinoxalin-1(2H)-yl]ethyl]acetamide; Rattus norvegicus [Koltun 2009a]
- 0.00017 mM for GSK-993 (in 50 mM Tris-HCl, pH 7.4, at 25°C); Homo sapiens [Issandou 2009]
- 0.000173 mM for 1-[1-[6-(1-methyl-1H-pyrazol-4-yl)pyridazin-3-yl]piperidin-4-yl]-6-(trifluoromethyl)-2,3-dihydro-1H-indole (pH and temperature not specified in the publication); Rattus norvegicus [Yang 2014]
- 0.000174 mM for 1-(2-[4-[2-(trifluoromethyl)phenoxy]piperidin-1-yl]-1,3-thiazol-5-yl)pyrrolidin-2-one (HepG2 whole cell assay, pH not specified in the publication, temperature not specified in the publication); Homo sapiens [Ramtohul 2010]
- 0.000175 mM for 6-tert-butyl-2-(2'-fluorobiphenyl-4-yl)-1H-benzimidazole (pH not specified in the publication, temperature not specified in the publication); Rattus norvegicus [Powell 2010]
- 0.000177 mM for 3-[2-[(3,4-dichlorophenyl)amino]-6-(4-methoxyphenyl)-7-oxopteridin-8(7H)-yl]propanamide; Homo sapiens, Rattus norvegicus [Koltun 2009a]
- 0.00018 mM for GSK-993 (in 50 mM Tris-HCl, pH 7.4, at 25°C); Rattus norvegicus [Issandou 2009]
- 0.00018 mM for N-(2-hydroxy-2-pyridin-2-ylethyl)-6-[4-[(2-methylphenyl)carbonyl]piperidin-1-yl]pyridazine-3-carboxamide; Homo sapiens [Uto 2010]
- 0.00018 mM for N-[2-[2-(4-methoxyphenyl)-3-oxo-6-([[4-(trifluoromethyl)pyridin-2-yl]methyl]amino)pyrido[2,3-b]pyrazin-4(3H)-yl]ethyl]acetamide; Homo sapiens [Koltun 2009a]
- 0.000181 mM for 5-chloro-1-[1-[6-(1-methyl-1H-pyrazol-4-yl)pyridazin-3-yl]piperidin-4-yl]-2,3-dihydro-1H-indole (pH and temperature not specified in the publication); Rattus norvegicus [Yang 2014]
- 0.000182 mM for 5-methyl-2-[4-[2-(trifluoromethyl)phenoxy]piperidin-1-yl][1,3]thiazolo[4,5-d]pyrimidine (pH and temperature not specified in the publication); Homo sapiens [Ramtohul 2011]
- 0.000187 mM for N-(2-hydroxy-2-pyridin-4-ylethyl)-6-[4-[(2-methylphenyl)carbonyl]piperidin-1-yl]pyridazine-3-carboxamide; Homo sapiens [Uto 2010]
- 0.00019 mM for 7-[(3-chlorobenzyl)amino]-3-(4-methoxyphenyl)-1-(4-oxopentyl)pyrido[3,4-b]pyrazin-2(1H)-one; Rattus norvegicus [Koltun 2009a]
- 0.00019 mM for N-[3-[4-chloro-3-(trifluoromethyl)benzyl]-4-oxo-3,4-dihydroquinazolin-6-yl]-2-hydroxyacetamide; Homo sapiens, Rattus norvegicus [Koltun 2009b, Koltun 2009c]
- 0.000193 mM for 3-methoxy-N-[5-[3-(trifluoromethyl)benzyl]-1,3-thiazol-2-yl]benzamide (in 100 mM sodium phosphate, pH 7.4, at 37°C); Mus musculus [Uto 2009a]
- 0.000194 mM for 2-(1-(4-fluorobenzyl)-5-oxo-1H-1,2,4-triazol-4(5H)-yl)-4-methyl-N-((5-methylpyrazin-2-yl)methyl)thiazole-5-carboxamide (pH and temperature not specified in the publication); Homo sapiens [Sun 2015]
- 0.000194 mM for N-(2-phenylethyl)-6-(4-[[2-(trifluoromethyl)phenyl]carbonyl]piperazin-1-yl)pyridine-3-carboxamide; Mus musculus [Uto 2010]
- 0.000199 mM for 5-[4-[2-(trifluoromethyl)phenoxy]piperidin-1-yl]-1,3,4-oxadiazole-2-carboxamide (HepG2 whole cell assay, pH not specified in the publication, temperature not specified in the publication); Homo sapiens [Ramtohul 2010]
- 0.0002 mM for 2-[(2,5-dichlorophenoxy)methyl]-N-[4-(1H-pyrazol-1-ylmethyl)phenyl]pyridine-4-carboxamide; Homo sapiens [Liu 2009]
- 0.000201 mM for 3-(3-benzyl-1,2,4-oxadiazol-5-yl)-6-[4-(2-chlorophenoxy)piperidin-1-yl]pyridazine (pH 7.5); Homo sapiens [Liu 2007]
- 0.000206 mM for N-[2-[2-(4-methoxyphenyl)-3-oxo-6-[[3-(trifluoromethyl)benzyl]amino]pyrido[2,3-b]pyrazin-4(3H)-yl]ethyl]acetamide; Rattus norvegicus [Koltun 2009a]
- 0.000208 mM for 3-[4-(2-chloro-5-fluorophenoxy)piperidin-1-yl]-6-(5-methyl-4H-1,2,4-triazol-3-yl)pyridazine (pH 7.5); Homo sapiens [Liu 2007]
- 0.000208 mM for N-[3-(3,4-dichlorobenzyl)-4-oxo-3,4-dihydropyrido[2,3-d]pyrimidin-6-yl]-2-hydroxyacetamide; Homo sapiens, Rattus norvegicus [Koltun 2009b]
- 0.000209 mM for 3-[4-(2-chlorophenoxy)piperidin-1-yl]-6-(5-methyl-1,3,4-oxadiazol-2-yl)pyridazine (pH 7.5); Homo sapiens [Liu 2007]
- 0.00021 mM for 3-([2-[4-(2-chlorophenoxy)piperidin-1-yl]-2-oxoethyl]amino)pyrazine-2-carbaldehyde; Homo sapiens [Zhao 2007]
- 0.00021 mM for N-(2-[2-[(3,4-dichlorophenyl)amino]-6-(4-methoxyphenyl)-7-oxopteridin-8(7H)-yl]ethyl)acetamide; Homo sapiens, Rattus norvegicus [Koltun 2009a]
- 0.00021 mM for N-[2-[2-(4-methoxyphenyl)-3-oxo-6-[[3-(2,2,2-trifluoroethoxy)benzyl]amino]pyrido[2,3-b]pyrazin-4(3H)-yl]ethyl]acetamide; Homo sapiens [Koltun 2009a]
- 0.000212 mM for 2-[4-(2-chlorophenoxy)phenyl]-N-(1,3-thiazol-2-ylmethyl)-1H-benzimidazole-5-carboxamide (pH and temperature not specified in the publication); Rattus norvegicus [Matter 2013]
- 0.000214 mM for 2-(1-(4-fluorobenzyl)-5-oxo-1H-1,2,4-triazol-4(5H)-yl)-4-methyl-N-(oxazol-2-ylmethyl)thiazole-5-carboxamide (pH and temperature not specified in the publication); Homo sapiens [Sun 2015]
- 0.000217 mM for N-[2-[6-[[3,5-bis(trifluoromethyl)benzyl]amino]-2-(4-methoxyphenyl)-3-oxopyrido[2,3-b]pyrazin-4(3H)-yl]ethyl]acetamide; Rattus norvegicus [Koltun 2009a]
- 0.00022 mM for 3-(5-methyl-1,2,4-oxadiazol-3-yl)-6-(4-phenoxypiperidin-1-yl)pyridazine (pH 7.5); Mus musculus [Liu 2007]
- 0.00022 mM for N-(2-[6-[(3,4-dichlorobenzyl)amino]-2-(4-methoxyphenyl)-3-oxopyrido[2,3-b]pyrazin-4(3H)-yl]ethyl)acetamide; Rattus norvegicus [Koltun 2009a]
- 0.000227 mM for 2-[5-(2-fluorophenyl)pyridin-2-yl]-6-(methylsulfonyl)-1H-benzimidazole (pH not specified in the publication, temperature not specified in the publication); Rattus norvegicus [Powell 2010]
- 0.000227 mM for 4-methyl-2-(5-oxo-1-(4-(trifluoromethyl)benzyl)-1H-1,2,4-triazol-4(5H)-yl)-N-(pyridin-2-ylmethyl)thiazole-5-carboxamide (pH and temperature not specified in the publication); Homo sapiens [Sun 2015]
- 0.000231 mM for 6-(methylsulfonyl)-2-[4-(thiophen-2-yl)phenyl]-1H-benzimidazole (pH not specified in the publication, temperature not specified in the publication); Homo sapiens [Powell 2010]
- 0.00025 mM for 2-([2-[4-(2-chloro-3,5-difluorophenoxy)piperidin-1-yl]-2-oxoethyl]amino)-N-methylbenzamide; Rattus norvegicus [Liu 2009]
- 0.00025 mM for benzyl [3-(3,4-dimethylbenzyl)-4-oxo-3,4-dihydroquinazolin-6-yl]carbamate; Homo sapiens, Rattus norvegicus [Koltun 2009b]
- 0.00025 mM for N-(2-phenylethyl)-5-(4-[[2-(trifluoromethyl)phenyl]carbonyl]piperazin-1-yl)pyridine-2-carboxamide; Homo sapiens [Uto 2010]
- 0.000251 mM for benzyl [3-(3,4-dichlorobenzyl)-4-oxo-3,4-dihydroquinazolin-6-yl]carbamate; Homo sapiens, Rattus norvegicus [Koltun 2009b]
- 0.000253 mM for 2-[4-[2-(trifluoromethyl)benzoyl]piperazin-1-yl]-1,3-thiazole-5-carboxamide (pH and temperature not specified in the publication); Homo sapiens [Ramtohul 2011]
- 0.000254 mM for 2-[4-[2-(trifluoromethyl)benzoyl]piperazin-1-yl]-1,3-thiazole-5-carboxamide (HepG2 whole cell assay, pH not specified in the publication, temperature not specified in the publication); Homo sapiens [Ramtohul 2010]
- 0.000255 mM for 2-(2'-chlorobiphenyl-4-yl)-6-(methylsulfonyl)-1H-benzimidazole (pH not specified in the publication, temperature not specified in the publication); Homo sapiens [Powell 2010]
- 0.000257 mM for 2-[4-[2-(trifluoromethyl)phenoxy]piperidin-1-yl]-9H-purine (pH and temperature not specified in the publication); Homo sapiens [Ramtohul 2011]
- 0.00026 mM for benzyl [3-(4-chlorobenzyl)-4-oxo-3,4-dihydroquinazolin-6-yl]carbamate; Homo sapiens, Rattus norvegicus [Koltun 2009b]
- 0.00026 mM for N-[2-[2-(4-methoxyphenyl)-3-oxo-6-[[3-(2,2,2-trifluoroethoxy)benzyl]amino]pyrido[2,3-b]pyrazin-4(3H)-yl]ethyl]acetamide; Rattus norvegicus [Koltun 2009a]
- 0.00026 mM for N-tert-butyl-3-([2-[4-(2-chlorophenoxy)piperidin-1-yl]-2-oxoethyl]amino)pyrazine-2-carboxamide; Homo sapiens [Zhao 2007]
- 0.000261 mM for CVT-11,563; Rattus norvegicus [Koltun 2009c]
- 0.000261 mM for N-[2-[3-methyl-2-oxo-7-[[3-(trifluoromethyl)benzyl]amino]quinoxalin-1(2H)-yl]ethyl]acetamide; Rattus norvegicus [Koltun 2009c]
- 0.000261 mM for N-[3-(3,4-dichlorobenzyl)-4-oxo-3,4-dihydroquinazolin-6-yl]-2-hydroxyacetamide; Homo sapiens, Rattus norvegicus [Koltun 2009b]
- 0.000266 mM for 3-[2-[4-(2-bromo-5-fluorophenoxy)piperidin-1-yl]-7-oxo-6,7-dihydro[1,3]thiazolo[4,5-d]pyrimidin-5-yl]propanoic acid (pH and temperature not specified in the publication); Rattus norvegicus [Ramtohul 2011]
- 0.000268 mM for 1-[2-[3-methyl-2-oxo-7-[[3-(trifluoromethyl)benzyl]amino]quinoxalin-1(2H)-yl]ethyl]urea; Rattus norvegicus [Koltun 2009c]
- 0.000268 mM for 2-(1-(4-fluorobenzyl)-5-oxo-1H-1,2,4-triazol-4(5H)-yl)-4-methyl-N-(pyridin-3-ylmethyl)thiazole-5-carboxamide (pH and temperature not specified in the publication); Homo sapiens [Sun 2015]
- 0.000268 mM for 2-[4-[2-(trifluoromethyl)phenoxy]piperidin-1-yl][1,3]thiazolo[5,4-c]pyridin-4(5H)-one (pH and temperature not specified in the publication); Homo sapiens [Ramtohul 2011]
- 0.000268 mM for N-[3-(3,4-dichlorobenzyl)-4-oxo-3,4-dihydroquinazolin-6-yl]-2-phenoxyacetamide; Homo sapiens, Rattus norvegicus [Koltun 2009b]
- 0.00027 mM for 4-(3-chlorophenoxy)-N-[3-(methylcarbamoyl)phenyl]piperidine-1-carboxamide; Homo sapiens [Xin 2008]
- 0.00027 mM for N-(2-[2-[(3,4-dichlorophenyl)amino]-7-oxo-6-(4-pyridin-3-ylphenyl)pteridin-8(7H)-yl]ethyl)acetamide; Homo sapiens, Rattus norvegicus [Koltun 2009a]
- 0.000276 mM for 3-(2-hydroxyethoxy)-N-(5-[hydroxy[3-(trifluoromethyl)phenyl]methyl]-1,3-thiazol-2-yl)-4-methoxybenzamide (in 100 mM sodium phosphate, pH 7.4, at 37°C); Mus musculus [Uto 2009b]
- 0.000278 mM for 2-(5'-chloro-2'-fluorobiphenyl-4-yl)-6-(methylsulfonyl)-1H-benzimidazole (pH not specified in the publication, temperature not specified in the publication); Rattus norvegicus [Powell 2010]
- 0.00028 mM for 2-(1-(4-fluorobenzyl)-5-oxo-1H-1,2,4-triazol-4(5H)-yl)-4-methyl-N-((3-methyl-1H-pyrazol-5-yl)methyl)-thiazole-5-carboxamide (pH and temperature not specified in the publication); Homo sapiens [Sun 2015]
- 0.00028 mM for N-(2-[2-[(3,4-dichlorobenzyl)amino]-6-(4-methoxyphenyl)-7-oxopteridin-8(7H)-yl]ethyl)acetamide; Homo sapiens [Liu 2009]
- 0.000286 mM for 6-methyl-1-[1-[6-(1-methyl-1H-pyrazol-4-yl)pyridazin-3-yl]piperidin-4-yl]-2,3-dihydro-1H-indole (pH and temperature not specified in the publication); Rattus norvegicus [Yang 2014]
- 0.000292 mM for N-(2-hydroxy-2-phenylethyl)-6-[4-(phenylcarbonyl)piperidin-1-yl]pyridazine-3-carboxamide; Homo sapiens [Uto 2010]

References:
[Zhao 2007] Zhao, H.; Serby, M.D.; Smith, H.T.; Cao, N.; Suhar, T.S.; Surowy, T.K.; Camp, H.S.; Collins, C.A.; Sham, H.L.; Liu, G. Discovery of 1-(4-phenoxypiperidin-1-yl)-2-arylaminoethanone stearoyl-CoA desaturase 1 inhibitors (2007), Bioorg. Med. Chem. Lett., 17, 3388-3391.
[Xin 2008] Xin, Z.; Zhao, H.; Serby, M.D.; Liu, B.; Liu, M.; Szczepankiewicz, B.G.; Nelson, L.T.; Smith, H.T.; Suhar, T.S.; Janis, R.S.; Cao, N.; Camp, H.S.; Collins, C.A.; Sham, H.L.; Surowy, T.K.; Liu, G. Discovery of piperidine-aryl urea-based stearoyl-CoA desaturase 1 inhibitors (2008), Bioorg. Med. Chem. Lett., 18, 4298-4302.
[Liu 2007] Liu, G.; Lynch, J.K.; Freeman, J.; Liu, B.; Xin, Z.; Zhao, H.; Serby, M.D.; Kym, P.R.; Suhar, T.S.; Smith, H.T.; Cao, N.; Yang, R.; Janis, R.S.; Krauser, J.A.; Cepa, S.P.; Beno, D.W.; Sham, H.L.; Collins, C.A.; Surowy, T.K.; Camp, H.S. Discovery of potent, selective, orally bioavailable stearoyl-CoA desaturase 1 inhibitors (2007), J. Med. Chem., 50, 3086-3100.
[Koltun 2009a] Koltun, D.O.; Parkhill, E.Q.; Vasilevich, N.I.; Glushkov, A.I.; Zilbershtein, T.M.; Ivanov, A.V.; Cole, A.G.; Henderson, I.; Zautke, N.A.; Brunn, S.A.; Mollova, N.; Leung, K.; Chisholm, J.W.; Zablocki, J. Novel, potent, selective, and metabolically stable stearoyl-CoA desaturase (SCD) inhibitors (2009), Bioorg. Med. Chem. Lett., 19, 2048-2052.
[Koltun 2009b] Koltun, D.O.; Vasilevich, N.I.; Parkhill, E.Q.; Glushkov, A.I.; Zilbershtein, T.M.; Mayboroda, E.I.; Boze, M.A.; Cole, A.G.; Henderson, I.; Zautke, N.A.; Brunn, S.A.; Chu, N.; Hao, J.; Mollova, N.; Leung, K.; Chisholm, J.W.; Zablocki, J. Orally bioavailable, liver-selective stearoyl-CoA desaturase (SCD) inhibitors (2009), Bioorg. Med. Chem. Lett., 19, 3050-3053.
[Koltun 2009c] Koltun, D.O.; Zilbershtein, T.M.; Migulin, V.A.; Vasilevich, N.I.; Parkhill, E.Q.; Glushkov, A.I.; McGregor, M.J.; Brunn, S.A.; Chu, N.; Hao, J.; Mollova, N.; Leung, K.; Chisholm, J.W.; Zablocki, J. Potent, orally bioavailable, liver-selective stearoyl-CoA desaturase (SCD) inhibitors (2009), Bioorg. Med. Chem. Lett., 19, 4070-4074.
[Uto 2009a] Uto, Y.; Ogata, T.; Harada, J.; Kiyotsuka, Y.; Ueno, Y.; Miyazawa, Y.; Kurata, H.; Deguchi, T.; Watanabe, N.; Takagi, T.; Wakimoto, S.; Okuyama, R.; Abe, M.; Kurikawa, N.; Kawamura, S.; Yamato, M.; Osumi, J. Novel and potent inhibitors of stearoyl-CoA desaturase-1. Part I: Discovery of 3-(2-hydroxyethoxy)-4-methoxy-N-[5-(3-trifluoromethylbenzyl)thiazol-2-yl]benzamide (2009), Bioorg. Med. Chem. Lett., 19, 4151-4158.
[Uto 2009b] Uto, Y.; Ogata, T.; Kiyotsuka, Y.; Miyazawa, Y.; Ueno, Y.; Kurata, H.; Deguchi, T.; Yamada, M.; Watanabe, N.; Takagi, T.; Wakimoto, S.; Okuyama, R.; Konishi, M.; Kurikawa, N.; Kono, K.; Osumi, J. Novel and potent inhibitors of stearoyl-CoA desaturase-1. Part II: Identification of 4-ethylamino-3-(2-hydroxyethoxy)-N-[5-(3-trifluoromethylbenzyl)thiazol-2-yl]benzamide and its biological evaluation (2009), Bioorg. Med. Chem. Lett., 19, 4159-4166.
[Li 2009a] Li, C.S.; Belair, L.; Guay, J.; Murgasva, R.; Sturkenboom, W.; Ramtohul, Y.K.; Zhang, L.; Huang, Z. Thiazole analog as stearoyl-CoA desaturase 1 inhibitor (2009), Bioorg. Med. Chem. Lett., 19, 5214-5217.
[Uto 2010] Uto, Y.; Ogata, T.; Kiyotsuka, Y.; Ueno, Y.; Miyazawa, Y.; Kurata, H.; Deguchi, T.; Watanabe, N.; Konishi, M.; Okuyama, R.; Kurikawa, N.; Takagi, T.; Wakimoto, S.; Ohsumi, J. Novel benzoylpiperidine-based stearoyl-CoA desaturase-1 inhibitors: Identification of 6-[4-(2-methylbenzoyl)piperidin-1-yl]pyridazine-3-carboxylic acid (2-hydroxy-2-pyridin-3-ylethyl)amide and its plasma triglyceride-lowering effects in Zucker fatty rats (2010), Bioorg. Med. Chem. Lett., 20, 341-345.
[Issandou 2009] Issandou, M.; Bouillot, A.; Brusq, J.M.; Forest, M.C.; Grillot, D.; Guillard, R.; Martin, S.; Michiels, C.; Sulpice, T.; Daugan, A. Pharmacological inhibition of stearoyl-CoA desaturase 1 improves insulin sensitivity in insulin-resistant rat models (2009), Eur. J. Pharmacol., 618, 28-36.
[Liu 2009] Liu, G. Stearoyl-CoA desaturase inhibitors: update on patented compounds (2009), Expert Opin. Ther. Pat., 19, 1169-1191.
[Ramtohul 2010] Ramtohul, Y.K.; Black, C.; Chan, C.C.; Crane, S.; Guay, J.; Guiral, S.; Huang, Z.; Oballa, R.; Xu, L.J.; Zhang, L.; Li, C.S. SAR and optimization of thiazole analogs as potent stearoyl-CoA desaturase inhibitors (2010), Bioorg. Med. Chem. Lett., 20, 1593-1597.
[Powell 2010] Powell, D.A.; Ramtohul, Y.; Lebrun, M.E.; Oballa, R.; Bhat, S.; Falgueyret, J.P.; Guiral, S.; Huang, Z.; Skorey, K.; Tawa, P.; Zhang, L. 2-Aryl benzimidazoles: human SCD1-specific stearoyl coenzyme-A desaturase inhibitors (2010), Bioorg. Med. Chem. Lett., 20, 6366-6369.
[Isabel 2011] Isabel, E.; Powell, D.A.; Black, W.C.; Chan, C.C.; Crane, S.; Gordon, R.; Guay, J.; Guiral, S.; Huang, Z.; Robichaud, J.; Skorey, K.; Tawa, P.; Xu, L.; Zhang, L.; Oballa, R. Biological activity and preclinical efficacy of azetidinyl pyridazines as potent systemically-distributed stearoyl-CoA desaturase inhibitors (2011), Bioorg. Med. Chem. Lett., 21, 479-483.
[Ramtohul 2011] Ramtohul, Y.K.; Powell, D.; Leclerc, J.P.; Leger, S.; Oballa, R.; Black, C.; Isabel, E.; Li, C.S.; Crane, S.; Robichaud, J.; Guay, J.; Guiral, S.; Zhang, L.; Huang, Z. Bicyclic heteroaryl inhibitors of stearoyl-CoA desaturase: from systemic to liver-targeting inhibitors (2011), Bioorg. Med. Chem. Lett., 21, 5692-5696.
[Matter 2013] Matter, H.; Zoller, G.; Herling, A.W.; Sanchez-Arias, J.A.; Philippo, C.; Namane, C.; Kohlmann, M.; Pfenninger, A.; Voss, M.D. Benzimidazole-carboxamides as potent and bioavailable stearoyl-CoA desaturase (SCD1) inhibitors from ligand-based virtual screening and chemical optimization (2013), Bioorg. Med. Chem. Lett., 23, 1817-1822.
[Yang 2014] Yang, S.M.; Tang, Y.; Rano, T.; Lu, H.; Kuo, G.H.; Gaul, M.D.; Li, Y.; Ho, G.; Lang, W.; Conway, J.G.; Liang, Y.; Lenhard, J.M.; Demarest, K.T.; Murray, W.V. 4-Bicyclic heteroaryl-piperidine derivatives as potent, orally bioavailable stearoyl-CoA desaturase-1 (SCD1) inhibitors: Part 2. Pyridazine-based analogs (2014), Bioorg. Med. Chem. Lett., 24, 1437-1441.
[Sun 2015] Sun, S.; Zhang, Z.; Pokrovskaia, N.; Chowdhury, S.; Jia, Q.; Chang, E.; Khakh, K.; Kwan, R.; McLaren, D.G.; Radomski, C.C.; Ratkay, L.G.; Fu, J.; Dales, N.A.; Winther, M.D. Discovery of triazolone derivatives as novel, potent stearoyl-CoA desaturase-1 (SCD1) inhibitors (2015), Bioorg. Med. Chem., 23, 455-465 .